# TERF2
Type: protein
Organism: Homo sapiens
Identifier: Q15554
Protein name: Telomeric repeat-binding factor 2

Curated causal relations that act on it:
HNRNPH1 (Heterogeneous nuclear ribonucleoprotein H) down-regulates the quantity of TERF2 by post transcriptional regulation.
  Evidence (PMID 27117401; Rattus norvegicus, PC-12 cell): During neuronal differentiation, use of an alternative splice site on the rat telomere repeat-binding factor 2 (TRF2) mRNA generates a short TRF2 protein isoform (TRF2-S) capable of derepressing neuronal genes. However, the RNA-binding proteins (RBPs) controlling this splicing event are unknown. Here, using affinity pull-down analysis, we identified heterogeneous nuclear ribonucleoproteins H1 and H2(HNRNPH) as RBPs specifically capable of interacting with the spliced RNA segment (exon 7) of Trf2 pre-mRNA. HNRNPH proteins prevent the production of the short isoform of Trf2 mRNA, as HNRNPH silencing selectively elevates TRF2-S levels.

HNRNPH2 (Heterogeneous nuclear ribonucleoprotein H2) down-regulates the quantity of TERF2 by post transcriptional regulation.
  Evidence (PMID 27117401; Rattus norvegicus, PC-12 cell): During neuronal differentiation, use of an alternative splice site on the rat telomere repeat-binding factor 2 (TRF2) mRNA generates a short TRF2 protein isoform (TRF2-S) capable of derepressing neuronal genes. However, the RNA-binding proteins (RBPs) controlling this splicing event are unknown. Here, using affinity pull-down analysis, we identified heterogeneous nuclear ribonucleoproteins H1 and H2(HNRNPH) as RBPs specifically capable of interacting with the spliced RNA segment (exon 7) of Trf2 pre-mRNA. HNRNPH proteins prevent the production of the short isoform of Trf2 mRNA, as HNRNPH silencing selectively elevates TRF2-S levels.